Relations of Homo sapiens RUNX3 in PhosphoSitePlus, through Pathway Commons

RUNX3 has its phosphorylation controlled by AURKA [PMID 21712546, 22115753, 23312004, 23749302, 24670416, 24719451 and 2 more]; AURKB [PMID 21712546, 22115753, 23312004, 23749302, 24670416, 24719451 and 2 more]; CDK4 [PMID 19351720]; PAK1 [PMID 21712546, 22580604, 24719451, 26898755, 34253860]; PIM1 [PMID 18767071].